A KEGG organism pathway
Organism: Homo sapiens (human) (Eukaryotes > Animals > Mammals > Primates)

## Interactions and regulation
* Key: -> activation, -| inhibition, => induced expression, =| repressed expression, --- binding, -+- dissociation, ..> indirect effect, -/- lost interaction, ... state change.
* HLA-B -> KIR3DL1
* KIR3DL1 -> PTPN6; PTPN11
* PTPN11 -| VAV3/VAV1/VAV2; LCP2; LAT/LAT2 (dephosphorylation)
* LCP2 -> GRB2
* GRB2 -> SOS1/SOS2
* SOS1/SOS2 -> HRAS/KRAS/NRAS
* HRAS/KRAS/NRAS -> ARAF/RAF1/BRAF
* ARAF/RAF1/BRAF -> MAP2K1/MAP2K2 (phosphorylation)
* MAP2K1/MAP2K2 -> MAPK1/MAPK3 (phosphorylation)
* MAPK1/MAPK3 ..> TNF; CSF2; IFNG
* IFNG -> IFNGR1/IFNGR2; IFNAR1 group (IFNAR1, IFNAR2, IFNGR1, IFNGR2)
* IFNGR1/IFNGR2 ..> FAS
* IFNAR1 group ..> TNFSF10
* TNFSF10 -> TNFRSF10B/TNFRSF10A
* VAV3/VAV1/VAV2 -> RAC1/RAC2/RAC3
* RAC1/RAC2/RAC3 -> PAK1
* PAK1 -> MAP2K1/MAP2K2 (phosphorylation)
* LAT/LAT2 -> GRB2
* PTPN6 -| VAV3/VAV1/VAV2; LCP2; LAT/LAT2 (dephosphorylation)
* HLA-A -> KIR3DL2
* KIR3DL2 -> PTPN6; PTPN11
* HLA-G -> KIR3DL2
* HLA-B -> KIR3DL2
* HLA-C -> KIR2DL1 group (KIR2DL1, KIR2DL2, KIR2DL3, KIR2DL4, KIR2DL5A); KIR2DS2 group (KIR2DS2, KIR2DS1, KIR2DS3, KIR2DS4, KIR2DS5)
* KIR2DL1 group -> PTPN6; PTPN11
* HLA-E -> the complex of KLRD1 + KLRC1; the complex of KLRD1 + KLRC2/KLRC3
* the complex of KLRD1 + KLRC1 -> PTPN6; PTPN11
* ICAM1/ICAM2 -> the complex of ITGAL + ITGB2
* ICAM1/ICAM2 -> the complex of ITGB2 + ITGAL
* the complex of ITGB2 + ITGAL -> PTK2B; VAV3/VAV1/VAV2
* PTK2B -> RAC1/RAC2/RAC3
* LCK -> TYROBP (phosphorylation)
* TYROBP -> ZAP70; SYK
* TYROBP --- KIR2DS2 group; the complex of KLRD1 + KLRC2/KLRC3; NCR2
* SYK -> PIK3CA group (PIK3CA, PIK3CB, PIK3CD, PIK3R1, PIK3R2, PIK3R3, P3R3URF-PIK3R3); SHC2 group (SHC2, SHC4, SHC3, SHC1)
* SYK -> LCP2; LAT/LAT2; LAT (phosphorylation)
* SHC2 group -> GRB2
* PIK3CA group -> RAC1/RAC2/RAC3
* LAT -> GRB2; PLCG1/PLCG2
* ZAP70 -> PIK3CA group; SHC2 group
* ZAP70 -> LCP2; LAT/LAT2; LAT (phosphorylation)
* SH3BP2 --- VAV3/VAV1/VAV2; PLCG1/PLCG2
* PLCG1/PLCG2 -> VAV3/VAV1/VAV2
* IGH -> FCGR3B/FCGR3A
* FYN -> TYROBP; FCER1G; CD247 (phosphorylation)
* CD247 -> ZAP70; SYK
* CD247 --- NCR1; FCGR3B/FCGR3A; NCR3
* FCER1G -> ZAP70; SYK
* FCER1G --- NCR1; FCGR3B/FCGR3A; NCR3
* RAET1E/RAET1L/RAET1G -> KLRK1/KLRC4-KLRK1
* MICA/MICB -> KLRK1/KLRC4-KLRK1
* ULBP3/ULBP2/ULBP1 -> KLRK1/KLRC4-KLRK1
* CD48 -> CD244
* CD244 -> SH2D1B; SH2D1A; LAT
* SH2D1A -> FYN
* FYN -> CD244 (phosphorylation)
* HCST -> PLCG1/PLCG2; PIK3CA group; GRB2
* HCST --- KLRK1/KLRC4-KLRK1
* PPP3CA group (PPP3CA, PPP3CB, PPP3CC, PPP3R1, PPP3R2) -> NFATC1/NFATC2 (dephosphorylation)
* NFATC1/NFATC2 ..> TNF; CSF2
* IFNA1 group (IFNA1, IFNA2, IFNA4, IFNA5, IFNA6, IFNA7, IFNA8, IFNA10, IFNA13, IFNA14, IFNA16, IFNA17, IFNA21, IFNB1, IFNG) -> IFNAR1 group
* FASLG -> FAS
* GZMB -> CASP3; BID

## Genes
* KIR2DS2 (100132285): killer cell immunoglobulin like receptor, two Ig domains and short cytoplasmic tail 2 [K07982]
* MICA (100507436): MHC class I polypeptide-related sequence A [K07985]
* KLRC4-KLRK1 (100528032): KLRC4-KLRK1 readthrough [K06728]
* IGH (102723407): immunoglobulin heavy variable 4-38-2-like [K06856]
* VAV3 (10451): vav guanine nucleotide exchange factor 3 [K05730]
* HCST (10870): hematopoietic cell signal transducer [K07988]
* P3R3URF-PIK3R3 (110117499): P3R3URF-PIK3R3 readthrough [K02649]
* SH2D1B (117157): SH2 domain containing 1B [K07989]
* RAET1E (135250): retinoic acid early transcript 1E [K07987]
* CSF2 (1437): colony stimulating factor 2 [K05427]
* RAET1L (154064): retinoic acid early transcript 1L [K07987]
* PTK2B (2185): protein tyrosine kinase 2 beta [K05871; EC 2.7.10.2]
* FCER1G (2207): Fc epsilon receptor Ig [K07983]
* FCGR3A (2214): Fc gamma receptor IIIa [K06463]
* FCGR3B (2215): Fc gamma receptor IIIb [K06463]
* KLRK1 (22914): killer cell lectin like receptor K1 [K06728]
* FYN (2534): FYN proto-oncogene, Src family tyrosine kinase [K05703; EC 2.7.10.2]
* SHC2 (25759): SHC adaptor protein 2 [K06279, K17447]
* NCR3 (259197): natural cytotoxicity triggering receptor 3 [K06743]
* LAT (27040): linker for activation of T cells [K07362]
* GRB2 (2885): growth factor receptor bound protein 2 [K04364]
* GZMB (3002): granzyme B [K01353; EC 3.4.21.79]
* HLA-A (3105): major histocompatibility complex, class I, A [K06751]
* HLA-B (3106): major histocompatibility complex, class I, B [K06751]
* HLA-C (3107): major histocompatibility complex, class I, C [K06751]
* HLA-E (3133): major histocompatibility complex, class I, E [K06751]
* HLA-G (3135): major histocompatibility complex, class I, G [K06751]
* HRAS (3265): HRas proto-oncogene, GTPase [K02833]
* ICAM1 (3383): intercellular adhesion molecule 1 [K06490]
* ICAM2 (3384): intercellular adhesion molecule 2 [K06523]
* IFNA1 (3439): interferon alpha 1 [K05414]
* IFNA2 (3440): interferon alpha 2 [K05414]
* IFNA4 (3441): interferon alpha 4 [K05414]
* IFNA5 (3442): interferon alpha 5 [K05414]
* IFNA6 (3443): interferon alpha 6 [K05414]
* IFNA7 (3444): interferon alpha 7 [K05414]
* IFNA8 (3445): interferon alpha 8 [K05414]
* IFNA10 (3446): interferon alpha 10 [K05414]
* IFNA13 (3447): interferon alpha 13 [K05414]
* IFNA14 (3448): interferon alpha 14 [K05414]
* IFNA16 (3449): interferon alpha 16 [K05414]
* IFNA17 (3451): interferon alpha 17 [K05414]
* IFNA21 (3452): interferon alpha 21 [K05414]
* IFNAR1 (3454): interferon alpha and beta receptor subunit 1 [K05130]
* IFNAR2 (3455): interferon alpha and beta receptor subunit 2 [K05131]
* IFNB1 (3456): interferon beta 1 [K05415]
* IFNG (3458): interferon gamma [K04687]
* IFNGR1 (3459): interferon gamma receptor 1 [K05132]
* IFNGR2 (3460): interferon gamma receptor 2 [K05133]
* RAET1G (353091): retinoic acid early transcript 1G [K07987]
* FAS (355): Fas cell surface death receptor [K04390]
* FASLG (356): Fas ligand [K04389]
* ITGAL (3683): integrin subunit alpha L [K05718]
* ITGB2 (3689): integrin subunit beta 2 [K06464]
* ARAF (369): A-Raf proto-oncogene, serine/threonine kinase [K08845; EC 2.7.11.1]
* KIR2DL1 (3802): killer cell immunoglobulin like receptor, two Ig domains and long cytoplasmic tail 1 [K07981]
* KIR2DL2 (3803): killer cell immunoglobulin like receptor, two Ig domains and long cytoplasmic tail 2 [K07981]
* KIR2DL3 (3804): killer cell immunoglobulin like receptor, two Ig domains and long cytoplasmic tail 3 [K07981]
* KIR2DL4 (3805): killer cell immunoglobulin like receptor, two Ig domains and long cytoplasmic tail 4 [K24231]
* KIR2DS1 (3806): killer cell immunoglobulin like receptor, two Ig domains and short cytoplasmic tail 1 [K07982]
* KIR2DS3 (3808): killer cell immunoglobulin like receptor, two Ig domains and short cytoplasmic tail 3 [K07982]
* KIR2DS4 (3809): killer cell immunoglobulin like receptor, two Ig domains and short cytoplasmic tail 4 (gene/pseudogene) [K07982]
* KIR2DS5 (3810): killer cell immunoglobulin like receptor, two Ig domains and short cytoplasmic tail 5 [K07982]
* KIR3DL1 (3811): killer cell immunoglobulin like receptor, three Ig domains and long cytoplasmic tail 1 [K07980]
* KIR3DL2 (3812): killer cell immunoglobulin like receptor, three Ig domains and long cytoplasmic tail 2 [K07980]
* KLRC1 (3821): killer cell lectin like receptor C1 [K06541]
* KLRC2 (3822): killer cell lectin like receptor C2 [K24233]
* KLRC3 (3823): killer cell lectin like receptor C3 [K24233]
* KLRD1 (3824): killer cell lectin like receptor D1 [K06516]
* KRAS (3845): KRAS proto-oncogene, GTPase [K07827]
* LCK (3932): LCK proto-oncogene, Src family tyrosine kinase [K05856; EC 2.7.10.2]
* LCP2 (3937): lymphocyte cytosolic protein 2 [K07361]
* SHC4 (399694): SHC adaptor protein 4 [K06279, K17449]
* SH2D1A (4068): SH2 domain containing 1A [K07990]
* MICB (4277): MHC class I polypeptide-related sequence B [K07985]
* NFATC1 (4772): nuclear factor of activated T cells 1 [K04446]
* NFATC2 (4773): nuclear factor of activated T cells 2 [K04446, K17332]
* NRAS (4893): NRAS proto-oncogene, GTPase [K07828]
* PAK1 (5058): p21 (RAC1) activated kinase 1 [K04409; EC 2.7.11.1]
* CD244 (51744): CD244 molecule [K06582]
* PIK3CA (5290): phosphatidylinositol-4,5-bisphosphate 3-kinase catalytic subunit alpha [K00922; EC 2.7.1.153]
* PIK3CB (5291): phosphatidylinositol-4,5-bisphosphate 3-kinase catalytic subunit beta [K00922; EC 2.7.1.153]
* PIK3CD (5293): phosphatidylinositol-4,5-bisphosphate 3-kinase catalytic subunit delta [K00922; EC 2.7.1.153]
* PIK3R1 (5295): phosphoinositide-3-kinase regulatory subunit 1 [K02649]
* PIK3R2 (5296): phosphoinositide-3-kinase regulatory subunit 2 [K02649]
* PLCG1 (5335): phospholipase C gamma 1 [K01116; EC 3.1.4.11]
* SHC3 (53358): SHC adaptor protein 3 [K06279, K17448]
* PLCG2 (5336): phospholipase C gamma 2 [K05859; EC 3.1.4.11]
* PPP3CA (5530): protein phosphatase 3 catalytic subunit alpha [K04348; EC 3.1.3.16]
* PPP3CB (5532): protein phosphatase 3 catalytic subunit beta [K04348; EC 3.1.3.16]
* PPP3CC (5533): protein phosphatase 3 catalytic subunit gamma [K04348; EC 3.1.3.16]
* PPP3R1 (5534): protein phosphatase 3 regulatory subunit B, alpha [K06268]
* PPP3R2 (5535): protein phosphatase 3 regulatory subunit B, beta [K06268]
* PRF1 (5551): perforin 1 [K07818]
* PRKCA (5578): protein kinase C alpha [K02677; EC 2.7.11.13]
* PRKCB (5579): protein kinase C beta [K02677, K19662; EC 2.7.11.13, 2.7.11.13]
* PRKCG (5582): protein kinase C gamma [K02677, K19663; EC 2.7.11.13, 2.7.11.13]
* MAPK1 (5594): mitogen-activated protein kinase 1 [K04371; EC 2.7.11.24]
* MAPK3 (5595): mitogen-activated protein kinase 3 [K04371; EC 2.7.11.24]
* MAP2K1 (5604): mitogen-activated protein kinase kinase 1 [K04368; EC 2.7.12.2]
* MAP2K2 (5605): mitogen-activated protein kinase kinase 2 [K04369; EC 2.7.12.2]
* KIR2DL5A (57292): killer cell immunoglobulin like receptor, two Ig domains and long cytoplasmic tail 5A [K24232]
* PTPN6 (5777): protein tyrosine phosphatase non-receptor type 6 [K05697; EC 3.1.3.48]
* PTPN11 (5781): protein tyrosine phosphatase non-receptor type 11 [K07293; EC 3.1.3.48]
* RAC1 (5879): Rac family small GTPase 1 [K04392]
* RAC2 (5880): Rac family small GTPase 2 [K07860]
* RAC3 (5881): Rac family small GTPase 3 [K07861]
* RAF1 (5894): Raf-1 proto-oncogene, serine/threonine kinase [K04366; EC 2.7.11.1]
* BID (637): BH3 interacting domain death agonist [K04726]
* SH3BP2 (6452): SH3 domain binding protein 2 [K07984]
* SHC1 (6464): SHC adaptor protein 1 [K06279]
* SOS1 (6654): SOS Ras/Rac guanine nucleotide exchange factor 1 [K03099]
* SOS2 (6655): SOS Ras/Rho guanine nucleotide exchange factor 2 [K03099]
* BRAF (673): B-Raf proto-oncogene, serine/threonine kinase [K04365; EC 2.7.11.1]
* SYK (6850): spleen associated tyrosine kinase [K05855; EC 2.7.10.2]
* TNF (7124): tumor necrosis factor [K03156]
* TYROBP (7305): transmembrane immune signaling adaptor TYROBP [K07992]
* VAV1 (7409): vav guanine nucleotide exchange factor 1 [K05730]
* VAV2 (7410): vav guanine nucleotide exchange factor 2 [K05730]
* LAT2 (7462): linker for activation of T cells family member 2 [K26356]
* ZAP70 (7535): zeta chain of T cell receptor associated protein kinase 70 [K07360; EC 2.7.10.2]
* ULBP3 (79465): UL16 binding protein 3 [K07986]
* ULBP2 (80328): UL16 binding protein 2 [K07986]
* ULBP1 (80329): UL16 binding protein 1 [K07986]
* CASP3 (836): caspase 3 [K02187; EC 3.4.22.56]
* PIK3R3 (8503): phosphoinositide-3-kinase regulatory subunit 3 [K02649]
* TNFSF10 (8743): TNF superfamily member 10 [K04721]
* TNFRSF10B (8795): TNF receptor superfamily member 10b [K04722]
* TNFRSF10A (8797): TNF receptor superfamily member 10a [K04722]
* CD247 (919): CD247 molecule [K06453]
* NCR2 (9436): natural cytotoxicity triggering receptor 2 [K06742]
* NCR1 (9437): natural cytotoxicity triggering receptor 1 [K06741]
* CD48 (962): CD48 molecule [K06479]

## Compounds on the reference map, across all species
Calcium cation; Diacylglycerol; D-myo-Inositol 1,4,5-trisphosphate; Phosphatidylinositol-3,4,5-trisphosphate

This pathway is Natural killer cell mediated cytotoxicity - Homo sapiens (human).
KEGG pathway hsa04650
Class: Organismal Systems > Immune system

Natural killer (NK) cells are lymphocytes of the innate immune system that are involved in early defenses against both allogeneic (nonself) cells and autologous cells undergoing various forms of stress, such as infection with viruses, bacteria, or parasites or malignant transformation. Although NK cells do not express classical antigen receptors of the immunoglobulin gene family, such as the antibodies produced by B cells or the T cell receptor expressed by T cells, they are equipped with various receptors whose engagement allows them to discriminate between target and nontarget cells. Activating receptors bind ligands on the target cell surface and trigger NK cell activation and target cell lysis. However Inhibitory receptors recognize MHC class I molecules (HLA) and inhibit killing by NK cells by overruling the actions of the activating receptors. This inhibitory signal is lost when the target cells do not express MHC class I and perhaps also in cells infected with virus, which might inhibit MHC class I exprssion or alter its conformation. The mechanism of NK cell killing is the same as that used by the cytotoxic T cells generated in an adaptive immune response; cytotoxic granules are released onto the surface of the bound target cell, and the effector proteins they contain penetrate the cell membrane and induce programmed cell death.

## Drugs
* Tacrolimus (USP/INN); Cyclosporine (USP); Interferon alfa-2a (USAN/INN); Interferon beta-1b (USAN/INN); Interferon gamma-1b (USAN/INN); Adalimumab (USAN/INN); Interferon alfacon-1 (USAN/INN); Interferon alfa-2b (USAN); Peginterferon alfa-2a (USAN/INN); Peginterferon alfa-2b (USAN/INN); Alicaforsen sodium (USAN); Interferon beta (JAN); Interferon alfa (NAMALWA) (JP19); Interferon gamma-1a (genetical recombination) (JAN); Certolizumab pegol (USAN/INN); Efalizumab (USAN/INN); Enlimomab (USAN/INN); Erlizumab (USAN/INN); Interferon alfa-n1 (USAN); Interferon alfa-n3 (USAN); Interferon beta-1a (USAN); Lenalidomide (JAN/USAN/INN); Pimecrolimus (JAN/USAN/INN); Tacrolimus (INN); Interferon gamma-n1 (JAN); Albinterferon alfa-2b (USAN); Pomalidomide (JAN/USAN/INN); Voclosporin (JAN/USAN/INN); Lenalidomide hydrate (JAN); Lifitegrast (USAN/INN); Lifitegrast sodium (USAN); Peginterferon beta-1a (USAN/INN); Defactinib (USAN/INN); Ruclosporin (USAN/INN); Tucidinostat (JAN/USAN/INN); Ropeginterferon alfa-2b (INN); Tesnatilimab (USAN/INN); Ozekibart (USAN); Zimistobart; Ingitamig (USAN); Sovleplenib (USAN/INN); Sovleplenib acetate (USAN); Bexatamig (USAN/INN); Monalizumab (USAN/INN); Dibotatug (USAN/INN); Xelafaslatide (USAN/INN)

## Related pathways
* MAPK signaling pathway; Calcium signaling pathway; Cytokine-cytokine receptor interaction; Apoptosis; JAK-STAT signaling pathway

## References
* Chiesa S et al. Coordination of activating and inhibitory signals in natural killer cells. Mol Immunol 42:477-84 (2005) doi:10.1016/j.molimm.2004.07.030
* Maghazachi AA. Insights into seven and single transmembrane-spanning domain receptors and their signaling pathways in human natural killer cells. Pharmacol Rev 57:339-57 (2005) doi:10.1124/pr.57.3.5
* Vivier E et al. Natural killer cell signaling pathways. Science 306:1517-9 (2004) doi:10.1126/science.1103478
* Colucci F et al. Natural killer cell activation in mice and men: different triggers for similar weapons? Nat Immunol 3:807-13 (2002) doi:10.1038/ni0902-807
* Perussia B. Signaling for cytotoxicity. Nat Immunol 1:372-4 (2000) doi:10.1038/80808
* Smyth MJ et al. Activation of NK cell cytotoxicity. Mol Immunol 42:501-10 (2005) doi:10.1016/j.molimm.2004.07.034
* Djeu JY et al. A view to a kill: signals triggering cytotoxicity. Clin Cancer Res 8:636-40 (2002)
* Smyth MJ et al. Nature's TRAIL--on a path to cancer immunotherapy. Immunity 18:1-6 (2003) doi:10.1016/S1074-7613(02)00502-2
* Colonna M. Fine-tuning NK cell responses: it's a family affair. Nat Immunol 6:961-2 (2005) doi:10.1038/ni1005-961
* Bonnema JD and Leibson PJ. Signal transduction during NK cell activation. Chem Immunol 64:28-43 (1996) PMID:8942070
* Tassi I et al. Phospholipase C-gamma 2 is a critical signaling mediator for murine NK cell activating receptors. J Immunol 175:749-54 (2005) doi:10.4049/jimmunol.175.2.749
* Rao A et al. Transcription factors of the NFAT family: regulation and function. Annu Rev Immunol 15:707-47 (1997) PMID:9143705
* Wu J and Lanier LL. Natural killer cells and cancer. Adv Cancer Res 90:127-56 (2003) doi:10.1016/S0065-230X(03)90004-2
* Cerwenka A and Lanier LL. Natural killer cells, viruses and cancer. Nat Rev Immunol 1:41-9 (2001) doi:10.1038/35095564
* Blott EJ and Griffiths GM. Secretory lysosomes. Nat Rev Mol Cell Biol 3:122-31 (2002) doi:10.1038/nrm732
* Lieberman J. The ABCs of granule-mediated cytotoxicity: new weapons in the arsenal. Nat Rev Immunol 3:361-70 (2003) doi:10.1038/nri1083
* Lord SJ et al. Granzyme B: a natural born killer. Immunol Rev 193:31-8 (2003) doi:10.1034/j.1600-065X.2003.00044.x
* Liu D et al. Rapid biogenesis and sensitization of secretory lysosomes in NK cells mediated by target-cell recognition. Proc Natl Acad Sci U S A 102:123-7 (2005) doi:10.1073/pnas.0405737102
* Trotta R et al. Dependence of both spontaneous and antibody-dependent, granule exocytosis-mediated NK cell cytotoxicity on extracellular signal-regulated kinases. J Immunol 161:6648-56 (1998) PMID:9862693
* Jevremovic D et al. Regulation of NK cell-mediated cytotoxicity by the adaptor protein 3BP2. J Immunol 166:7219-28 (2001) doi:10.4049/jimmunol.166.12.7219
